(R)-pantothenate biosynthesis in Picosynechococcus sp. (strain ATCC 27264 / PCC 7002 / PR-6) (Agmenellum quadruplicatum)

Class: Cofactor biosynthesis

Sub-pathway: (R)-pantoate from 3-methyl-2-oxobutanoate
Step 1 of 2: 3-methyl-2-oxobutanoate hydroxymethyltransferase, gene panB (SYNPCC7002_A1829), UniProt B1XQ35, EC 2.1.2.11
  (6R)-5,10-methylene-5,6,7,8-tetrahydrofolate + 3-methyl-2-oxobutanoate + H2O = 2-dehydropantoate + (6S)-5,6,7,8-tetrahydrofolate [RHEA:11824]
  Cofactors: Mg(2+)
  Location: Cytoplasm
  Function: Catalyzes the reversible reaction in which hydroxymethyl group from 5,10-methylenetetrahydrofolate is transferred onto alpha-ketoisovalerate to form ketopantoate.
  Evidence for the pathway: by sequence model
